chi,chi-caroten-18,18'-dioate (cpd22960) in ModelSEED biochemistry

formula C40H42O4, charge -2, mass 588.0; SMILES CC(/C=C/C=C(C)/C=C/c1ccc(C(=O)[O-])c(C)c1C)=C\C=C\C=C(C)\C=C\C=C(C)\C=C\c1ccc(C(=O)[O-])c(C)c1C; InChIKey BFYXFUUHZKWAJW-TUOVYMBRSA-L

Synonyms: chi,chi-caroten-18,18'-dioic acid; synechoxanthin

MetaCyc CPD-11462

Formed in:
- H2O + 18'-hydroxy-chi,chi-caroten-18-oate => 5 H+ + chi,chi-caroten-18,18'-dioate (rxn21007)
- H2O + 2 Acceptor + 18'-hydroxy-chi,chi-caroten-18-oate <=> H+ + chi,chi-caroten-18,18'-dioate + 2 Donor-H2 (rxn46217)